isopentenyl pyrophosphate
Mus musculus, Comparative Toxicogenomics Database, MeSH C004809

Interactions in context:
- isopentenyl pyrophosphate inhibits the reaction [cinnamaldehyde results in increased activity of TRPA1 protein] (PMID 21353389)
